# Phosphatidylcholine Biosynthesis PC(11D3/11M5) (SMP0030247, PW031129)

Organism: Homo sapiens
Category: Metabolite Pathway / Metabolic

## Summary
Phosphatidylcholines (PC) are a class of phospholipids that incorporate a phosphocholine headgroup into a diacylglycerol backbone. They are the most abundant phospholipid in eukaryotic cell membranes and has both structural and signalling roles. In eukaryotes, there exist two phosphatidylcholine biosynthesis pathways: the Kennedy pathway and the methylation pathway. The Kennedy pathway begins with the direct phosphorylation of free choline into phosphocholine followed by conversion into CDP-choline and subsequently phosphatidylcholine. It is the major synthesis route in animals. The methylation pathway involves the 3 successive methylations of phosphatidylethanolamine to form phosphatidylcholine. The first reaction of the Kennedy pathway involves the cytosol-localized enzyme choline/ethanolamine kinase catalyzing the conversion of choline into phosphocholine. Second, choline-phosphate cytidylyltransferase, localized to the endoplasmic reticulum membrane, catalyzes the conversion of phosphocholine to CDP-choline. Last, choline/ethanolaminephosphotransferase catalyzes phosphatidylcholine biosynthesis from CDP-choline. It requires either magnesium or manganese ions as cofactors. A parallel Kennedy pathway forms phosphatidylethanolamine from ethanolamine - the only difference being a different enzyme, ethanolamine-phosphate cytidylyltransferase, catalyzing the second step. Phosphatidylethanolamine is also synthesized from phosphatidylserine in the mitochondrial membrane by phosphatidylserine decarboxylase. Phosphatidylethanolamine funnels into the methylation pathway in which phosphatidylethanolamine N-methyltransferase (PEMT) then catalyzes three sequential N-methylation steps to convert phosphatidylethanolamine to phosphatidylcholine. PEMT uses S-adenosyl-L-methionine as a methyl donor.

## Steps
1. Ethanolamine + Adenosine triphosphate => Adenosine diphosphate + Hydrogen Ion + O-Phosphoethanolamine; catalysed by Choline kinase alpha (CHKA); EC 2.7.1.82
2. Cytidine triphosphate + O-Phosphoethanolamine => CDP-Ethanolamine + Pyrophosphate; catalysed by Ethanolamine-phosphate cytidylyltransferase (PCYT2); EC 2.7.7.14
3. CDP-Ethanolamine + DG(11D3/11M5/0:0) => Cytidine monophosphate + PE(11D3/11M5); catalysed by Choline/ethanolaminephosphotransferase 1 (CEPT1)
4. PE(11D3/11M5) + S-Adenosylmethionine => S-Adenosylhomocysteine + PE-NMe(11D3/11M5); catalysed by Phosphatidylethanolamine N-methyltransferase (PEMT)
5. PE-NMe(11D3/11M5) + S-Adenosylmethionine => S-Adenosylhomocysteine + PE-NMe2(11D3/11M5); catalysed by Phosphatidylethanolamine N-methyltransferase (PEMT); EC 2.1.1.71
6. PE-NMe2(11D3/11M5) + S-Adenosylmethionine => S-Adenosylhomocysteine + PC(11D3/11M5); catalysed by Phosphatidylethanolamine N-methyltransferase (PEMT); EC 2.1.1.71
7. Choline + Adenosine triphosphate => Adenosine diphosphate + Phosphorylcholine; catalysed by Choline kinase alpha (CHKA)
8. Cytidine triphosphate + Phosphorylcholine => CDP-Choline + Pyrophosphate; catalysed by Choline-phosphate cytidylyltransferase A (PCYT1A); EC 2.7.7.15
9. DG(11D3/11M5/0:0) + CDP-Choline => Cytidine monophosphate + Hydrogen Ion + PC(11D3/11M5); catalysed by Choline/ethanolaminephosphotransferase 1 (CEPT1)
10. PS(11D3/11M5) => PE(11D3/11M5) + Carbon dioxide; catalysed by Phosphatidylserine decarboxylase proenzyme (PISD)

## Proteins
Phosphatidylethanolamine N-methyltransferase (PEMT, Q9UBM1); Phosphatidylserine decarboxylase proenzyme (PISD, Q9UG56); Ethanolamine-phosphate cytidylyltransferase (PCYT2, Q99447); Choline/ethanolaminephosphotransferase 1 (CEPT1, Q9Y6K0); Choline kinase alpha (CHKA, P35790); Choline-phosphate cytidylyltransferase A (PCYT1A, P49585)

## Metabolites
Adenosine diphosphate; Adenosine triphosphate; CDP-Choline; CDP-Ethanolamine; Carbon dioxide; Choline; Cytidine monophosphate; Cytidine triphosphate; DG(11D3/11M5/0:0); Ethanolamine; Hydrogen Ion; O-Phosphoethanolamine; PC(11D3/11M5); PE(11D3/11M5); PE-NMe(11D3/11M5); PE-NMe2(11D3/11M5); PS(11D3/11M5); Phosphorylcholine; Pyrophosphate; S-Adenosylhomocysteine; S-Adenosylmethionine

## References
PMID 19915674, PMID 22791820, PMID 10893425, PMID 24387990, PMID 24387991, PMID 7918629, PMID 9083101, PMID 14702039